Reaction: 4-(hydroxylamino)-N,N-dimethylaniline (MNXM2616) + benzaldehyde (MNXM371) = N,N-dimethyl-4-nitrosoaniline (MNXM2697) + benzyl alcohol (MNXM562)
Mass and charge balanced.
Compounds:
- 4-(hydroxylamino)-N,N-dimethylaniline (MNXM2616; chebi:59991), C8H12N2O, charge 0, SMILES CN(C)C1=CC=C(NO)C=C1
- benzaldehyde (MNXM371; chebi:17169), C7H6O, charge 0, SMILES O=CC1=CC=CC=C1
- N,N-dimethyl-4-nitrosoaniline (MNXM2697; chebi:59990), C8H10N2O, charge 0, SMILES CN(C)C1=CC=C(N=O)C=C1
- benzyl alcohol (MNXM562; chebi:17987), C7H8O, charge 0, SMILES OCC1=CC=CC=C1

The same reaction in each source database:
- SABIO-RK: Benzyl alcohol + N,N-Dimethyl-4-nitrosoaniline = Benzaldehyde + 4-(Hydroxylamino)-N,N-dimethylaniline

Names: alcohol dehydrogenase (nicotinoprotein)
EC numbers: 1.1.99; 1.1.99.36 (alcohol dehydrogenase (nicotinoprotein))
Source identifiers: SABIO-RK 12980
MetaNetX MNXR131648
